Organism: Mus musculus

Receptors in cell-cell communication lists:
Slc13a5 (Na(+)/citrate cotransporter): listed by MEBOCOST; metabolite transporter; PMID 33597751

Ligand: Citric acid